Candidate Homo sapiens genes, from OCR of the figure and alias matching: HGF, VCAM1, CXCR4, ICAM1, FOXP3, S1PR1, BAX
Candidate Mus musculus genes, from OCR of the figure and alias matching: Hgf, Foxp3, S1pr1, Bax

Caption: Main mechanisms of HGF/MSC therapy. HGF/MSCs were adopted in treatment for a variety of diseases, including ischaemic, heart, lung, liver, urinary system, bone and immune‐related diseases. (1) HGF/MSC promote cell migration and engraftment, in which SDF‐1α/CXCR‐4 axis and ERK1/2 signalling pathway were involved. (2) HGF/MSCs promote cell–cell connection restoration and soft tissue re‐epithelialization. (3) HGF/MSCs promote angiogenesis and neurogenesis. (4) HGF/MSCs promote anti‐fibrosis effect. (5) HGF/MSCs promote anti‐inflammatory effect. They can deactivate Th1 and Th17 cells and activate Treg cells. (6) HGF/MSCs promote anti‐apoptosis effect. (7) HGF/MSCs promote anti‐oxidation effect. Bcl, B‐cell lymphoma; COL, collagen; Cx43, connexin 43; CXCR4, chemokine (C‐X‐C motif) receptor 4; ERK1/2, extracellular regulated protein kinases 1/2; FGF, fibroblast growth factor; FN, fibronectin; GSH, antioxidant glutathione; ICAM, intercellular adhesion molecule; IFN‐γ, interferon gamma; IL, interleukin; MDA, antioxidant metabolite malondialdehyde; MMP, matrix metalloproteinase; S1PR1, sphingosine 1‐phosphate receptors 1; SDF‐1, stromal cell‐derived factor‐1; Smad, small mothers against decapentaplegic; SOD, superoxide dismutase; TGF‐β, transforming growth factor‐beta; Th1, T helper 1 cell; Th17, interleukin 17 (IL‐17)‐secreting helper T; TNF‐α, tumour necrosis factor alpha; Treg, regulatory T cell; VCAM, vascular cell adhesion protein; VEGF, vascular endothelial growth factor; ZO‐1, zonula occludens‐1; α‐SMA, alpha‐smooth muscle Actin; γ‐GCS, gama glutamylcysteine synthetase.
Paper: Recent advances in the therapeutic efficacy of hepatocyte growth factor gene‐modified mesenchymal stem cells in multiple disease settings. Hong‐fang Meng, et al. J Cell Mol Med. 2022 Sep;26(18):4745-4755. PMC9465188, F1
Pathway figure: Recent advances in the therapeutic efficacy of hepatocyte growth factor gene‐modified mesenchymal stem cells in multiple disease settings
